MNXR155598: Diacylglycerol kinase(20:5(5Z,8Z,11Z,14Z,17Z)/18:1(9Z))

Reaction: 1,2-Diacyl-sn-glycerol(20:5(5Z,8Z,11Z,14Z,17Z)/18:1(9Z)) + ATP = 1-5,8,11,14,17-eicosapentaenoyl-2-9-octadecenoyl-sn-glycerol-3-phosphate + ADP
Not balanced or not checked.
Compounds:
- 1,2-Diacyl-sn-glycerol(20:5(5Z,8Z,11Z,14Z,17Z)/18:1(9Z)) (MNXM1091569; biggM:12dgr205n31819Z)
- ATP (MNXM3; chebi:30616), C10H12N5O13P3, charge -4, SMILES NC1=NC=NC2=C1N=CN2[C@@H]1O[C@H](COP(=O)([O-])OP(=O)([O-])OP(=O)([O-])[O-])[C@@H](O)[C@H]1O
- 1-5,8,11,14,17-eicosapentaenoyl-2-9-octadecenoyl-sn-glycerol-3-phosphate (MNXM1093576; biggM:pa205n31819Z)
- ADP (MNXM40333; chebi:456216), C10H12N5O10P2, charge -3, SMILES NC1=NC=NC2=C1N=CN2[C@@H]1O[C@H](COP(=O)([O-])OP(=O)([O-])[O-])[C@@H](O)[C@H]1O

The same reaction in each source database:
- BiGG DAGK_EPA_OLE_c (Diacylglycerol kinase(20:5(5Z,8Z,11Z,14Z,17Z)/18:1(9Z))): ADP C10H12N5O10P2 + H+ + 1-5,8,11,14,17-eicosapentaenoyl-2-9-octadecenoyl-sn-glycerol-3-phosphate = ATP C10H12N5O13P3 + 1,2-Diacyl-sn-glycerol(20:5(5Z,8Z,11Z,14Z,17Z)/18:1(9Z))
